MNXR111701: R08122

Reaction: 2-Fluorocyclohexadiene-cis,cis-1,2-diol-1-carboxylate = catechol
Not balanced or not checked.
EC numbers: 1.3.1.-

The same reaction in each source database:
- KEGG R08122: 2-Fluorocyclohexadiene-cis,cis-1,2-diol-1-carboxylate <=> Catechol
- ModelSEED rxn07910 (R08122): 2-Fluorocyclohexadiene-cis,cis-1,2-diol-1-carboxylate = Catechol
